dieckol
Homo sapiens, Comparative Toxicogenomics Database, MeSH C503840

Dieckol results in decreased expression of protein:
- BCL2, CCND1, CXCL8, IL1B, PCNA, TNF (PMID 33051972)
- CDH2, MMP9, PLAU, RPS6KB1, TWIST1, VIM (PMID 31291034)
- MMP1, MMP13, MMP3, NOS2, PTGS2 (PMID 19330880)
- CCNE1, JAK1, STAT3 (PMID 37886886)
- CDK4, CDK6 (PMID 36683349)

Dieckol results in increased expression of protein:
- CASP3, CYCS (PMID 37886886)
- BAX (PMID 33051972)
- CASP9 (PMID 36683349)
- CDH1 (PMID 31291034)

Dieckol results in decreased expression of mRNA:
- MMP1, MMP13, MMP3, NOS2, PTGS2 (PMID 19330880)

Dieckol results in increased activity of protein:
- CASP3, CASP8, CASP9 (PMID 31291034)

Dieckol results in decreased phosphorylation of protein:
- AKT1 (PMID 36683349)
- MTOR (PMID 31291034)

Dieckol results in decreased activity of protein:
- CAT (PMID 33051972)

Interactions in context:
- dieckol results in decreased expression of and results in decreased phosphorylation of AKT1 protein (PMID 31291034)
- dieckol inhibits the reaction [Particulate Matter results in increased phosphorylation of FOS protein] (PMID 33164846)
- dieckol inhibits the reaction [Particulate Matter results in increased expression of IL1B protein] (PMID 33164846)
- dieckol inhibits the reaction [Particulate Matter results in increased expression of IL6 protein] (PMID 33164846)
- dieckol inhibits the reaction [Particulate Matter results in increased phosphorylation of JUN protein] (PMID 33164846)
- dieckol inhibits the reaction [Particulate Matter results in increased phosphorylation of MAPK1 protein] (PMID 33164846)
- dieckol inhibits the reaction [Particulate Matter results in increased phosphorylation of MAPK3 protein] (PMID 33164846)
- dieckol inhibits the reaction [Particulate Matter results in increased expression of MMP1 protein] (PMID 33164846)
- dieckol inhibits the reaction [Particulate Matter results in increased expression of MMP13 protein] (PMID 33164846)
- dieckol inhibits the reaction [Particulate Matter results in increased expression of MMP2 protein] (PMID 33164846)
- dieckol inhibits the reaction [Particulate Matter results in increased expression of MMP8 protein] (PMID 33164846)
- dieckol inhibits the reaction [Particulate Matter results in increased expression of MMP9 protein] (PMID 33164846)
- dieckol inhibits the reaction [Particulate Matter results in increased expression of NFKB1 protein] (PMID 33164846)
- dieckol inhibits the reaction [Particulate Matter results in increased expression of RELA protein] (PMID 33164846)
- dieckol inhibits the reaction [Particulate Matter results in increased expression of TNF protein] (PMID 33164846)

Effects on cell and tissue processes:
- dieckol results in increased apoptotic process, in A549 Cells (PMID 31291034)
- dieckol results in increased apoptotic process, in Pancreas, Cell Line, Tumor (PMID 33051972)
- dieckol results in increased apoptotic process, in HCT116 Cells, Intracellular Space (PMID 36683349)
- dieckol results in decreased cell-abiotic substrate adhesion, in Pancreas, Cell Line, Tumor (PMID 33051972)
- dieckol results in decreased cell chemotaxis, in A549 Cells (PMID 31291034)
- dieckol inhibits the reaction [Particulate Matter results in decreased cellular metabolic process], in Dermis, Fibroblasts, Cell Line (PMID 33164846)
- dieckol results in decreased cellular metabolic process, in A549 Cells (PMID 31291034)
- dieckol results in decreased cellular metabolic process, in Pancreas, Cell Line, Tumor (PMID 33051972)
- dieckol results in decreased cellular metabolic process, in HCT116 Cells (PMID 36683349)
- dieckol inhibits the reaction [Particulate Matter results in decreased collagen biosynthetic process], in Dermis, Fibroblasts, Cell Line (PMID 33164846)
- dieckol affects glutathione metabolic process, in Pancreas, Cell Line, Tumor (PMID 33051972)
- [dieckol affects glutathione metabolic process] which results in decreased abundance of Glutathione, in Pancreas, Cell Line, Tumor (PMID 33051972)
- dieckol affects lipid catabolic process, in Pancreas, Cell Line, Tumor (PMID 33051972)
- [dieckol affects lipid catabolic process] which results in increased abundance of Thiobarbituric Acid Reactive Substances, in Pancreas, Cell Line, Tumor (PMID 33051972)
- dieckol results in increased negative regulation of cell population proliferation, in PC-3 Cells (PMID 37886886)
- dieckol results in increased negative regulation of G2/M transition of mitotic cell cycle, in PC-3 Cells (PMID 37886886)
- dieckol results in increased negative regulation of mitochondrial membrane potential, in PC-3 Cells (PMID 37886886)
- dieckol results in increased negative regulation of mitotic cell cycle, in PC-3 Cells (PMID 37886886)
- dieckol results in increased positive regulation of apoptotic process, in PC-3 Cells (PMID 37886886)
- dieckol results in increased positive regulation of reactive oxygen species biosynthetic process, in PC-3 Cells (PMID 37886886)
- dieckol affects reactive oxygen species metabolic process, in Pancreas, Cell Line, Tumor, Intracellular Space (PMID 33051972)
- dieckol affects reactive oxygen species metabolic process, in HCT116 Cells, Intracellular Space (PMID 36683349)
- [dieckol affects reactive oxygen species metabolic process] which results in increased abundance of Reactive Oxygen Species, in Pancreas, Cell Line, Tumor, Intracellular Space (PMID 33051972)
- [dieckol affects reactive oxygen species metabolic process] which results in increased abundance of Reactive Oxygen Species, in HCT116 Cells, Intracellular Space (PMID 36683349)
- dieckol inhibits the reaction [[Particulate Matter affects reactive oxygen species metabolic process] which results in increased abundance of Reactive Oxygen Species], in Dermis, Fibroblasts, Cell Line, Intracellular Space (PMID 33164846)
- dieckol affects regulation of mitochondrial membrane potential, in A549 Cells (PMID 31291034)
- dieckol affects regulation of mitochondrial membrane potential, in Pancreas, Cell Line, Tumor, Mitochondrial Membranes (PMID 33051972)
- dieckol results in decreased superoxide dismutase activity, in Pancreas, Cell Line, Tumor (PMID 33051972)
- dieckol results in decreased wound healing, spreading of cells, in A549 Cells (PMID 31291034)
